A KEGG ortholog group

[Functional classification]
* KEGG Orthology (KO) > Brite Hierarchies > Protein families: signaling and cellular processes > Prokaryotic defense system
* Prokaryotic defense system > Toxin-antitoxin system (TA system) > Type II TA system > Type II TA system related factors

The ortholog described above: biofilm regulator BssR
KEGG ortholog K19688
Symbol: bssR

[Genes in model organisms]
* Escherichia coli K-12 MG1655: bssR

[References]
* Domka J et al. YliH (BssR) and YceP (BssS) regulate Escherichia coli K-12 biofilm formation by influencing cell signaling. Appl Environ Microbiol 72:2449-59 (2006) doi:10.1128/AEM.72.4.2449-2459.2006
